phosphoinositide phospholipase C (EC 3.1.4.11): catalytic mechanism

Mammalian phospholipase C catalyses the hydrolysis of inositol lipid to inositol 1,4,5 trisphosphate and diacyl glycerol, both of which are important second messengers in Ca(II) signalling pathways. It possesses a Triose phosphate isomerase-like catalytic domain, indicating some homology with triosephosphate isomerase, but catalyses a different reaction by a mechanism more similar to the T1 RNAases.
Reference protein: 1-phosphatidylinositol 4,5-bisphosphate phosphodiesterase delta-1, Plcd1 (P10688) of Rattus norvegicus (Rat)
Reaction: 1-phosphatidyl-1D-myo-inositol 4,5-bisphosphate(5-) (CHEBI:58456) + water (CHEBI:15377) => 1,2-diacyl-sn-glycerol (CHEBI:17815) + 1D-myo-inositol 1,4,5-trisphosphate(6-) (CHEBI:203600) + hydron (CHEBI:15378)

Mechanism proposal 1 (rating 3 of 3): The OH group on C2 acts as a nucleophile, activated by the general base Glu 341, and forms a cyclic phosphate intermediate, with the release of DAG facilitated by the general acid His 356. The intermediate, stabilised by Ca2+ and His 311, is then hydrolysed by a water molecule activated by His 356 to give 1,4,5,inositol trisphosphate and complete the reaction cycle.
Step 1. Glu390 deprotonates the hydroxyl group adjacent to the phosphate, which initiates a nucleophilic attack on the phosphorus in a substitution reaction that eliminates diacylglycerol which deprotonates His356.
Step 2. His356 deprotonates water, which initiates a nucleophilic attack upon the phosphorus in a substitution reaction. The initial attacking hydroxyl is regenerated and deprotonates Glu390.
Chemical components: cyclisation, intermediate terminated, overall product formed, bimolecular nucleophilic substitution, native state of enzyme regenerated, decyclisation, overall reactant used, intermediate formation, proton transfer, intramolecular nucleophilic substitution
References: Structural and mechanistic comparison of prokaryotic and eukaryotic phosphoinositide-specific phospholipases C (PMID:9466937); Catalytic Domain of Phosphoinositide-specific Phospholipase C (PLC). MUTATIONAL ANALYSIS OF RESIDUES WITHIN THE ACTIVE SITE AND HYDROPHOBIC RIDGE OF PLCdelta 1 (PMID:9565585); Crystal structure of a mammalian phosphoinositide-specific phospholipase Cδ (PMID:8602259); X-ray Structure of the R69D Phosphatidylinositol-Specific Phospholipase C Enzyme: Insight into the Role of Calcium and Surrounding Amino Acids in Active Site Geometry and Catalysis (PMID:16042375)

Catalytic residues:
- Glu390 (Glu390 in PDB 1djx chain A, CATH 3.20.20.190): hydrogen bond acceptor, hydrogen bond donor, increase acidity, metal ligand, proton acceptor, proton donor
- His356 (His356 in PDB 1djx chain A, CATH 3.20.20.190): hydrogen bond acceptor, hydrogen bond donor, proton acceptor, proton donor
- Glu341 (Glu341 in PDB 1djx chain A, CATH 3.20.20.190): electrostatic stabiliser, hydrogen bond acceptor, increase acidity, metal ligand
- His311 (His311 in PDB 1djx chain A, CATH 3.20.20.190): electrostatic stabiliser, hydrogen bond donor
- Asn312 (Asn312 in PDB 1djx chain A, CATH 3.20.20.190): metal ligand
- Asp343 (Asp343 in PDB 1djx chain A, CATH 3.20.20.190): metal ligand
